DNA replication

Organism: multiple species (generic pathway)
Source: PANTHER Pathway P00017

A series of integrated protein-protein and protein-DNA interactions and enzymatic reactions to ensure high accuracy of DNA replication.

Steps (the source gives no order; links and order are inferred where one step's product is used by another), forming a cycle whose starting point here is arbitrary:

Reaction 1: Heterodimer association
Top + Hel + ATP + RPA + Chromatin (DNA + Histones + Other Proteins) Replication_Competant_State => ADP + Pi + dsDNA
Where:
  Top: family of Homo sapiens TOP1, TOP2B, TOP2A; Drosophila melanogaster Top2, Top1; Leishmania major TOP2; Macaca mulatta TOP1, TOP2B, TOP2A; Mus musculus Top1, Top2a, Top2b; Pan troglodytes TOP2B, TOP2A, TOP1; Rattus norvegicus Top1, Top2a; Saccharomyces cerevisiae S288C TOP1, TOP2; Trypanosoma brucei brucei TREU927 Tb09.160.4090
  Hel: family of Homo sapiens DNA2; Arabidopsis thaliana RECQL4B; Mus musculus Dna2; Pan troglodytes DNA2; Rattus norvegicus Dna2
  RPA: family of Homo sapiens RPA2; Bos taurus A0AAA9TRL7; Danio rerio rpa2; Macaca mulatta RPA2; Oryza sativa Japonica Group RPA2A; Schizosaccharomyces pombe 972h- ssb2
  dsDNA (as a complex) = complex of 2 Top, 2 dsDNA, 2 ssDNA, 2 Hel, 4 RPA
Followed by: step 2

Reaction 2: State transition
Complex (Pol alpha/Primase) + ATPs + dsDNA => ADPs + Pi + dsDNA-primase complex
Where:
  Complex (Pol alpha/Primase) = complex of Primase, Pol alpha
  Primase: family of Homo sapiens PRIM1; Bos taurus PRIM1; Methanosarcina acetivorans C2A priS; Mus musculus Prim2, Prim1; Pan troglodytes PRIM1; Rattus norvegicus Prim2
  Pol alpha: family of Homo sapiens POLA1; Leishmania major LMJF_16_1540; Macaca mulatta POLA1; Mus musculus Pola1; Plasmodium falciparum 3D7 PF3D7_0411900; Rattus norvegicus Pola1; Trypanosoma brucei brucei TREU927 Tb08.4A8.580
  ADPs + Pi = ADP + Pi
  dsDNA-primase complex = complex of dsDNA, Complex (Pol alpha/Primase)
Followed by: step 3

Reaction 3: State transition
RFC + ATPs + dsDNA-primase complex => dsDNA-primase-RFC complex + ADPs + Pi
Where:
  RFC: family of Homo sapiens RFC4, RFC2, RFC3, RFC1, RFC5; Methanosarcina acetivorans C2A rtcB; Mus musculus Rfc4, Rfc1, Rfc2, Rfc3, Rfc5; Rattus norvegicus Rfc5, Rfc4, Rfc3, Rfc2, Rfc1
  dsDNA-primase-RFC complex = complex of Hel, Complex (Pol alpha/Primase), 3 RPA, 2 ssDNA, dsDNA, nascent DNA, Top, RFC
Followed by: step 4

Reaction 4: State transition
dsDNA-primase-RFC complex + PCNA + Pol delta + n dNTP + Mg++ => dsDNA-replication complex + nPPi
Where:
  PCNA: family of Homo sapiens PCNA; Bos taurus PCNA; Canis lupus familiaris PCNA; Danio rerio pcna; Gallus gallus PCNA; Halobacterium salinarum NRC-1 pcn; Macaca mulatta PCNA; Methanocaldococcus jannaschii DSM 2661 pcn; Methanosarcina acetivorans C2A pcn; Monodelphis domestica PCNA; Mus musculus Pcna; Oryza sativa Japonica Group Os02g0805200; Pan troglodytes PCNA; Plasmodium falciparum 3D7 PCNA1, PCNA2; Pyrobaculum aerophilum str. IM2 pcn1, pcn2; Rattus norvegicus Pcna; Saccharolobus solfataricus P2 pcn3, pcn1, pcn2; Thermococcus kodakarensis KOD1 pcn1
  Pol delta: family of Homo sapiens POLD2, POLD1; Bos taurus POLD2; Danio rerio pold2; Drosophila melanogaster PolD1; Macaca mulatta LOC719262; Methanosarcina acetivorans C2A MA_0885; Mus musculus Pold2, Pold1; Neurospora crassa OR74A NCU03763; Oryza sativa Japonica Group POLD1, POLD2; Pan troglodytes POLD2; Plasmodium falciparum 3D7 PF3D7_1017000, PF3D7_0308000; Rattus norvegicus Pold2, Pold1; Saccharolobus solfataricus P2 dpo3; Schizosaccharomyces pombe 972h- cdc1, pol3
  dsDNA-replication complex = complex of Complex (PCNA/RFC/ Pol delta), Top, 3 RPA, dsDNA, nascent DNA, Complex (Pol alpha/Primase), 2 ssDNA, Hel
  Complex (PCNA/RFC/ Pol delta) = complex of RFC, PCNA, Pol delta
Followed by: step 5

Reaction 5: State transition
dsDNA-replication complex => dsDNA
Followed by: step 7, step 6

Reaction 6: State transition
n H2O + dsDNA => n NMP + dsDNA
Enzyme or catalyst: 5'->3' Exoribonulcease | RNase H
Where:
  RNase H: family of Homo sapiens RNASEH1; Escherichia coli K-12 rnhA; Halobacterium salinarum NRC-1 rnhB; Macaca mulatta RNASEH1; Mus musculus Rnaseh1; Pan troglodytes RNASEH1; Pseudomonas aeruginosa PAO1 rnhA; Pyrobaculum aerophilum str. IM2 rnhB; Rattus norvegicus Rnaseh1; Saccharomyces cerevisiae S288C RNH1, RNH70; Schizosaccharomyces pombe 972h- rnh1; Trypanosoma brucei brucei TREU927 Tb07.26A24.40
Followed by: step 7

Reaction 7: State transition
ATP + Histones + dsDNA => ADP + Pi + Chromatin (DNA + Histones + Other Proteins)
Enzyme or catalyst: DNA Topisomerase
Where:
  Histones: family of Homo sapiens H3-5, H3-4; Anopheles gambiae 1281299, AGAP012196; Arabidopsis thaliana HTR2, At1g75600, At5g65350, At1g13370, HTR4; Aspergillus nidulans FGSC A4 hhtA; Batrachochytrium dendrobatidis JAM81 BATDEDRAFT_20154; Bos taurus HIST2H3D, H3-3A, LOC115945173, LOC107131750, LOC100297725, H3-5; Branchiostoma floridae LOC118430587; Caenorhabditis briggsae A0AAE9DZX3, A0AAE9IMI6, A0AAE9F0T3, A0AAE9CWQ1; Caenorhabditis elegans his-72, his-71, his-74, his-2; Candida albicans SC5314 HHT21, HHT3; Chlamydomonas reinhardtii CHLRE_06g264650v5, CHLRE_16g648500v5; Ciona intestinalis F7AHT0; Cryptococcus deneoformans JEC21 CNB00570, HHT1; Danio rerio h3f3a, zgc:173552; Drosophila melanogaster His3.3B, His3; Gallus gallus H3-IX; Ixodes scapularis LOC8025862, LOC8027010; Macaca mulatta LOC115945174, LOC693939, H3-4; Monodelphis domestica F7C8D2, LOC100013629; Monosiga brevicollis MONBRDRAFT_21514, MONBRDRAFT_20088; Mus musculus H3-3a, H3c1, H3c2; Mycosarcoma maydis HHT1, HHT2; Nematostella vectensis NEMVEDRAFT_v1g227757, NEMVEDRAFT_v1g148952, NEMVEDRAFT_v1g230009, NEMVEDRAFT_v1g227545, NEMVEDRAFT_v1g231526, NEMVEDRAFT_v1g159483, NEMVEDRAFT_v1g194445, NEMVEDRAFT_v1g196043; Neurospora crassa OR74A hh3; Ornithorhynchus anatinus F7F5J0, LOC100089717; Oryza sativa Japonica Group H3R-11, H3; Parastagonospora nodorum SN15 A0A7U2EYZ6; Plasmodium falciparum 3D7 PF3D7_0610400, PF3D7_0617900; Puccinia graminis f. sp. tritici CRL 75-36-700-3 PGTG_06938, PGTG_01862, PGTG_11296, PGTG_06100, PGTG_00393; Rattus norvegicus H3f3b, H3f3c, H3f3al3; Schizosaccharomyces pombe 972h- hht3, hht1; Sclerotinia sclerotiorum 1980 UF-70 SS1G_09608; Strongylocentrotus purpuratus LOC373340, LOC581030, LOC115922805, LOC586375, LOC579293, LOC577682; Thalassiosira pseudonana H3-2, THAPSDRAFT_29950; Trichoplax adhaerens TRIADDRAFT_24875, TRIADDRAFT_36142
  DNA Topisomerase: family of Homo sapiens TOP1, TOP2B, TOP2A; Arabidopsis thaliana TOP1A, TOP1B, TOP2; Bos taurus TOP2B, TOP2A, TOP1; Caenorhabditis elegans top-1; Canis lupus familiaris TOP2B, TOP2A; Drosophila melanogaster Top1, Top2; Entamoeba histolytica HM-1:IMSS EHI_120640; Gallus gallus TOP2A, TOP2B, TOP1; Leishmania major LMJF_28_2280; Macaca mulatta TOP1, TOP2B, TOP2A; Monodelphis domestica TOP2B; Mus musculus Top1, Top2a, Top1mt, Top2b; Ornithorhynchus anatinus TOP2B; Pan troglodytes TOP2B, TOP1; Rattus norvegicus Top1mt, Top1, Top2a; Saccharomyces cerevisiae S288C TOP2; Schizosaccharomyces pombe 972h- top1, top2
Followed by: step 8

Reaction 8: State transition
Chromatin (DNA + Histones + Other Proteins) => Chromatin (DNA + Histones + Other Proteins) Replication_Competant_State
Followed by: step 1

Participating genes (18): DNA2, H3-4, H3-5, PCNA, POLA1, POLD1, POLD2, PRIM1, RFC1, RFC2, RFC3, RFC4, RFC5, RNASEH1, RPA2, TOP1, TOP2A, TOP2B